Ssr3: innate immunity interactions
Curated in InnateDB. Organism: Mus musculus.

- Eed physically associates with Ssr3 (physical association). coimmunoprecipitation, stem cell, embryo, PMID 24457600